Organism: Citrobacter koseri (strain ATCC BAA-895 / CDC 4225-83 / SGSC4696)

Sub-pathway: S-adenosyl-L-methionine from L-methionine
Step 1 of 1: S-adenosylmethionine synthase, gene metK (CKO_04317), UniProt A8APG1, EC 2.5.1.6
  L-methionine + ATP + H2O = S-adenosyl-L-methionine + phosphate + diphosphate [RHEA:21080]
  Cofactors: Mg(2+), K(+)
  Location: Cytoplasm
  Function: Catalyzes the formation of S-adenosylmethionine (AdoMet) from methionine and ATP. The overall synthetic reaction is composed of two sequential steps, AdoMet formation and the subsequent tripolyphosphate hydrolysis which occurs prior to release of AdoMet from the enzyme.
  Evidence for the pathway: by sequence model

Pathway: S-adenosyl-L-methionine biosynthesis (amino-acid biosynthesis) in Citrobacter koseri (strain ATCC BAA-895 / CDC 4225-83 / SGSC4696).
